2-hydroxyamino-1-methyl-6-phenylimidazo(4,5-b)pyridine
Cricetulus griseus, Comparative Toxicogenomics Database, MeSH C060533

2-hydroxyamino-1-methyl-6-phenylimidazo(4,5-b)pyridine results in increased mutagenesis of gene:
- DHFR (PMID 8199311)

Interactions in context:
- [2-hydroxyamino-1-methyl-6-phenylimidazo(4,5-b)pyridine results in increased abundance of 2-amino-1-methyl-6-phenolimidazo(4,5-b)pyridine-DNA adduct] which results in increased mutagenesis of DHFR gene (PMID 8199311)
- [2-hydroxyamino-1-methyl-6-phenylimidazo(4,5-b)pyridine results in increased abundance of N-(deoxyguanosin-8-yl)-2-amino-1-methyl-6-phenylimidazo(4,5-b)pyridine] which results in increased mutagenesis of DHFR gene (PMID 8199311)
